# Glycine betaine/L-proline transport ATP-binding protein proV (proV, PA5094)

Organism: Pseudomonas aeruginosa PAO1
Location: Cell inner membrane; Peripheral membrane protein
General function: Involved in nucleotide binding
Specific function: Involved in a multicomponent binding-protein-dependent transport system for glycine betaine/L-proline

## Reactions
L-Proline + Adenosine triphosphate + Water => L-Proline + Adenosine diphosphate + Phosphate + Hydrogen ion + ADP

## Metabolites
Adenosine triphosphate; ADP; Carnitine; Crotonobetaine; Hydrogen ion; L-Proline; Phosphate; Water

## Gene Ontology
Component: cell part; membrane
Function: active transmembrane transporter activity; adenyl nucleotide binding; adenyl ribonucleotide binding; amine transmembrane transporter activity; amino acid transmembrane transporter activity; ATP binding; ATPase activity; binding; catalytic activity; hydrolase activity; hydrolase activity, acting on acid anhydrides; hydrolase activity, acting on acid anhydrides, in phosphorus-containing anhydrides; nucleoside binding; nucleoside-triphosphatase activity; nucleotide binding; purine nucleoside binding; pyrophosphatase activity; transmembrane transporter activity; transporter activity
Process: amine transport; amino acid transport; establishment of localization; transport